6-chloro-2-(1-piperazinyl)pyrazine
Cavia porcellus, Comparative Toxicogenomics Database, MeSH C014896

Effects on cell and tissue processes:
- 6-chloro-2-(1-piperazinyl)pyrazine inhibits the reaction [Serotonin results in increased negative regulation of colon smooth muscle contraction], in Colon (PMID 7556392)
- 6-chloro-2-(1-piperazinyl)pyrazine inhibits the reaction [Methacholine Chloride results in increased positive regulation of colon smooth muscle contraction], in Colon (PMID 7556392)
